MNXR155322: reaction in the MetaNetX namespace

Reaction: CDP-1,2-dioctadecanoylglycerol + H2O = 1,2-Diacyl-sn-glycerol dioctadecanoyl + CMP
Not balanced or not checked.
Compounds:
- CDP-1,2-dioctadecanoylglycerol (MNXM1092683; biggM:cdpoctdecglc)
- H2O (WATER; mnx:WATER), H2O, charge 0, SMILES [H]O[H]
- 1,2-Diacyl-sn-glycerol dioctadecanoyl (MNXM1092849; biggM:dgdi12octdec)
- CMP (MNXM1103302; chebi:60377), C9H12N3O8P, charge -2, SMILES NC1=NC(=O)N([C@@H]2O[C@H](COP(=O)([O-])[O-])[C@@H](O)[C@H]2O)C=C1

The same reaction in each source database:
- BiGG COLD: CMP C9H12N3O8P + 1,2-Diacyl-sn-glycerol dioctadecanoyl = H2O H2O + CDP-1,2-dioctadecanoylglycerol
